Organism: Homo sapiens
Source: UniProt family, family

Members (4):
1. MRPL58, MTRF1, MTRF1L, MTRFR

Category: Prokaryotic/mitochondrial release factor